MNXR133395: taurochenodeoxycholate 6alpha-hydroxylase

Reaction: (Z)-Resveratrol 4'-glucoside + O2 + NADPH = Trihydroxystilbene-4'-O-beta-D-glucopyranoside + NADP(+) + H2O
Not balanced or not checked.
EC numbers: 1.14.14.57 (taurochenodeoxycholate 6alpha-hydroxylase)

The same reaction in each source database:
- SABIO-RK 7352: H+ + NADPH + O2 + Resveratroloside = H2O + NADP+ + Trihydroxystilbene-4'-O-beta-D-glucopyranoside
